Reaction: 1-18:1(9Z)-2-lysophosphatidylcholine (MNXM1091652) + octadecanoyl-CoA (MNXM1104352) = Phosphatidylcholine(18:1(9Z)/18:0) (MNXM1093765) + CoA (MNXM727276)
Not balanced or not checked.
Compounds:
- 1-18:1(9Z)-2-lysophosphatidylcholine (MNXM1091652; biggM:1agpc181)
- octadecanoyl-CoA (MNXM1104352; chebi:57394), C39H66N7O17P3S, charge -4, SMILES CCCCCCCCCCCCCCCCCC(=O)SCCNC(=O)CCNC(=O)[C@H](O)C(C)(C)COP(=O)([O-])OP(=O)([O-])OC[C@H]1O[C@@H](N2C=NC3=C2N=CN=C3N)[C@H](O)[C@@H]1OP(=O)([O-])[O-]
- Phosphatidylcholine(18:1(9Z)/18:0) (MNXM1093765; biggM:pc1819Z180)
- CoA (MNXM727276; chebi:57287), C21H32N7O16P3S, charge -4, SMILES CC(C)(COP(=O)([O-])OP(=O)([O-])OC[C@H]1O[C@@H](N2C=NC3=C2N=CN=C3N)[C@H](O)[C@@H]1OP(=O)([O-])[O-])[C@@H](O)C(=O)NCCC(=O)NCCS

The same reaction in each source database:
- BiGG: Coenzyme A + Phosphatidylcholine(18:1(9Z)/18:0) = Octadecanoyl-coa + 1-18:1(9Z)-2-lysophosphatidylcholine

Names: 2-lysophosphatidylcholine O-acyl transferase (18:1(9Z)/18:0)

Source identifiers: BiGG LPCAT_OLE_STC_sn2_c
MetaNetX MNXR159312
